EXTL3: innate immunity interactions
Curated in InnateDB. Organism: Homo sapiens.

PLCG1 interacts with EXTL3 (physical association). peptide array, PMID 17474147